2-(prostaglandin G2)-sn-glycero-3-phosphoethanolamine + AH2 = 2-(prostaglandin H2)-sn-glycero-3-phosphoethanolamine + A + H2O
Rhea reaction RHEA:54208

Left side:
- 2-(prostaglandin G2)-sn-glycero-3-phosphoethanolamine [2-[(9S,11R)-epidioxy-(15S)-hydroperoxy-(5Z,13E)-prostadienoyl]-sn-glycero-3-phosphoethanolamine zwitterion]: CHEBI:138098; formula C25H44NO11P, charge 0; SMILES CCCCC[C@@H](/C=C/[C@@H]1[C@@H](C/C=C\CCCC(=O)O[C@H](CO)COP(=O)([O-])OCC[NH3+])[C@@H]2C[C@H]1OO2)OO
- AH2 [hydrogen donor]: CHEBI:17499; formula H2R, charge 0; SMILES [H]*[H]
Right side:
- 2-(prostaglandin H2)-sn-glycero-3-phosphoethanolamine [2-[(9S,11R)-epidioxy-(15S)-hydroxy-(5Z,13E)-prostadienoyl]-sn-glycero-3-phosphoethanolamine zwitterion]: CHEBI:138099; formula C25H44NO10P, charge 0; SMILES CCCCC[C@H](O)/C=C/[C@@H]1[C@@H](C/C=C\CCCC(=O)O[C@H](CO)COP(=O)([O-])OCC[NH3+])[C@@H]2C[C@H]1OO2
- A [hydrogen acceptor]: CHEBI:13193; formula R, charge 0; SMILES *
- H2O [water]: CHEBI:15377; formula H2O, charge 0; SMILES O
Reaction SMILES (left to right): CCCCC[C@@H](/C=C/[C@@H]1[C@@H](C/C=C\CCCC(=O)O[C@H](CO)COP(=O)([O-])OCC[NH3+])[C@@H]2C[C@H]1OO2)OO.[H]*[H]>>CCCCC[C@H](O)/C=C/[C@@H]1[C@@H](C/C=C\CCCC(=O)O[C@H](CO)COP(=O)([O-])OCC[NH3+])[C@@H]2C[C@H]1OO2.*.[H]O[H]
Status: approved, chemically balanced.

Enzymes curated in Swiss-Prot (9 proteins, 9 organisms):
- Homo sapiens (Human): PTGS2, Prostaglandin G/H synthase 2 (P35354; physiological direction left-to-right; experimental; PMID:27642067)
- Bos taurus (Bovine): PTGS2, Prostaglandin G/H synthase 2 (O62698; physiological direction left-to-right; by similarity)
- Cavia porcellus (Guinea pig): PTGS2, Prostaglandin G/H synthase 2 (P70682; physiological direction left-to-right; by similarity)
- Equus caballus (Horse): PTGS2, Prostaglandin G/H synthase 2 (O19183; physiological direction left-to-right; by similarity)
- Mus musculus (Mouse): Ptgs2, Prostaglandin G/H synthase 2 (Q05769; physiological direction left-to-right; by similarity)
- Neogale vison (American mink) (Mustela vison): PTGS2, Prostaglandin G/H synthase 2 (O62725; physiological direction left-to-right; by similarity)
- Oryctolagus cuniculus (Rabbit): PTGS2, Prostaglandin G/H synthase 2 (O02768; physiological direction left-to-right; by similarity)
- Ovis aries (Sheep): PTGS2, Prostaglandin G/H synthase 2 (P79208; physiological direction left-to-right; by similarity)
- Rattus norvegicus (Rat): Ptgs2, Prostaglandin G/H synthase 2 (P35355; physiological direction left-to-right; by similarity)

Literature: PMID:27642067
